Reaction: 1D-myo-inositol 1,3,4,5,6-pentakisphosphate (MNXM1104075) + ATP (MNXM3) = 1D-myo-inositol hexakisphosphate (MNXM1364235) + H(+) (MNXM1) + ADP (MNXM40333)
Mass and charge balanced.
Compounds:
- 1D-myo-inositol 1,3,4,5,6-pentakisphosphate (MNXM1104075; chebi:57733), C6H7O21P5, charge -10, SMILES O=P([O-])([O-])O[C@@H]1[C@@H](OP(=O)([O-])[O-])[C@H](OP(=O)([O-])[O-])[C@H](O)[C@H](OP(=O)([O-])[O-])[C@H]1OP(=O)([O-])[O-]
- ATP (MNXM3; chebi:30616), C10H12N5O13P3, charge -4, SMILES NC1=NC=NC2=C1N=CN2[C@@H]1O[C@H](COP(=O)([O-])OP(=O)([O-])OP(=O)([O-])[O-])[C@@H](O)[C@H]1O
- 1D-myo-inositol hexakisphosphate (MNXM1364235; chebi:58130), C6H6O24P6, charge -12, SMILES O=P([O-])([O-])O[C@H]1[C@H](OP(=O)([O-])[O-])[C@@H](OP(=O)([O-])[O-])[C@H](OP(=O)([O-])[O-])[C@@H](OP(=O)([O-])[O-])[C@H]1OP(=O)([O-])[O-]
- H(+) (MNXM1; mnx:PROTON), H, charge 1, SMILES [H+]
- ADP (MNXM40333; chebi:456216), C10H12N5O10P2, charge -3, SMILES NC1=NC=NC2=C1N=CN2[C@@H]1O[C@H](COP(=O)([O-])OP(=O)([O-])[O-])[C@@H](O)[C@H]1O

The same reaction in each source database:
- BiGG: ADP C10H12N5O10P2 + Myo-Inositol hexakisphosphate = ATP C10H12N5O13P3 + H+ + 1D myo Inositol 1 3 4 5 6 pentakisphosphate C6H7O21P5
- BiGG: ADP C10H12N5O10P2 + H+ + Myo-Inositol hexakisphosphate = ATP C10H12N5O13P3 + 1D myo Inositol 1 3 4 5 6 pentakisphosphate C6H7O21P5
- KEGG: Phytic acid + ADP <=> 1D-myo-Inositol 1,3,4,5,6-pentakisphosphate + ATP
- MetaCyc: ATP + D-myo-inositol 1,3,4,5,6-pentakisphosphate => ADP + phytate + H+
- Rhea: 1D-myo-inositol 1,3,4,5,6-pentakisphosphate + ATP = 1D-myo-inositol hexakisphosphate + ADP + H(+)
- SABIO-RK: ADP + myo-Inositol hexakisphosphate = ATP + 1D-myo-Inositol 1,3,4,5,6-pentakisphosphate
- ModelSEED: ADP + H+ + Phytate = ATP + Inositol 1,3,4,5,6-pentakisphosphate
- ModelSEED: ATP + Inositol 1,3,4,5,6-pentakisphosphate = ADP + H+ + Phytate
- VMH: ATP + myo-inositol 1,3,4,5,6-pentakisphosphate(10-) => h + ADP + myo-inositol hexakisphosphate(12-)

Names: Inositol-pentakisphosphate 2-kinase; Inositol-1,3,4,5,6-pentakisphosphate 2-kinase; Inositol 1 3 4 5 6 pentakisphosphate 2 kinase nuclear; ATP:1D-myo-inositol 1,3,4,5,6-pentakisphosphate 2-phosphotransferase; Gsl1p; IP5 2-kinase; Ins(1,3,4,5,6)P5 2-kinase; Ipk1p; R05202; inositol 1,3,4,5,6-pentakisphosphate 2-kinase; inositol polyphosphate kinase; inositol-1,3,4,5,6-pentakisphosphate 2-kinase; inositol-pentakisphosphate 2-kinase; inositol-1,3,4,5,6-pentakisphosphate 2-kinase, nuclear; MI13456PKn
EC numbers: 2.7.1.158 (inositol-pentakisphosphate 2-kinase)
Source identifiers: BiGG IPKK, BiGG MI13456PK, BiGG MI13456PKn, KEGG R05202, MetaCyc RXN-7163, Rhea 20313, SABIO-RK 4813, ModelSEED rxn03519, ModelSEED rxn30408, VMH MI13456PK
MetaNetX MNXR192570
